# PFL_0254 regulon

Organism: Pseudomonas fluorescens Pf-5
Source: RegPrecise 3
Regulator type: Transcription factor
Regulation mode: repressor
Size: 2 genes in 2 operons
Method: comparative genomics reconstruction; positions are relative to the first gene's start codon

Regulated operons:
- PFL_0254. Site: CTTTGTTAGCGCTAACATCG at -105 (score 6.8). Genes: PFL_0254: Transcriptional regulator, LacI family.
- omp. Site: CGATGTTAGCGCTAACAAAG at -24 (score 6.8). Genes: omp (PFL_0255): Hypothetical sugar outer membrane transporter, TonB-dependent.

Biological process: Sugar utilization
Regulator family: LacI
Regulator locus tag: PFL_0254
Regulog: PFL_0254 - Pseudomonadaceae
